# 2-hydroxy-6-oxohepta-2,4-dienoate hydrolase
KEGG ortholog K10702
Symbol: todF
EC: 3.7.1.25

[Reactions catalysed]
* 2-Hydroxy-2,4-pentadienoate + Acetate <=> 2-Hydroxy-6-keto-2,4-heptadienoate + H2O (R05138)

[Pathways]
* Xylene degradation (map00622)
* Metabolic pathways (map01100)
* Microbial metabolism in diverse environments (map01120)
* Degradation of aromatic compounds (map01220)

[Functional classification]
* Enzymes > 3. Hydrolases > 3.7  Acting on carbon-carbon bonds > 3.7.1  In ketonic substances > 3.7.1.25  2-hydroxy-6-oxohepta-2,4-dienoate hydrolase

[Cross-references]
* COG: COG0596
* GO: 0018765

[References]
* Goncalves ER et al. Transcriptomic assessment of isozymes in the biphenyl pathway of Rhodococcus sp. strain RHA1. Appl Environ Microbiol 72:6183-93 (2006) doi:10.1128/AEM.00947-06
* Menn FM et al. Location and sequence of the todF gene encoding 2-hydroxy-6-oxohepta-2,4-dienoate hydrolase in Pseudomonas putida F1. Gene 104:91-4 (1991) PMID:1916282
